# jasmonoyl-L-amino acid hydrolase
KEGG ortholog K21604
Symbol: IAR3, ILL6
EC: 3.5.1.127

[Reactions catalysed]
  Jasmonoyl-L-amino acid + H2O <=> (-)-Jasmonic acid + L-Amino acid (R11622)

[Functional classification]
  KEGG Orthology (KO) > Brite Hierarchies > Protein families: metabolism > Peptidases and inhibitors
  Enzymes > 3. Hydrolases > 3.5  Acting on carbon-nitrogen bonds, other than peptide bonds > 3.5.1  In linear amides > 3.5.1.127  jasmonoyl-L-amino acid hydrolase
  Peptidases and inhibitors > Metallo peptidases > Family M20

[Genes in model organisms]
  Arabidopsis thaliana (thale cress): ILL6, IAR3
  Oryza sativa japonica (Japanese rice): IAR, ILL6

[Cross-references]
  GO: 1990206

[References]
  Widemann E et al. The amidohydrolases IAR3 and ILL6 contribute to jasmonoyl-isoleucine hormone turnover and generate 12-hydroxyjasmonic acid upon wounding in Arabidopsis leaves. J Biol Chem 288:31701-14 (2013) doi:10.1074/jbc.M113.499228
